# Cefditoren
KEGG compound C21546

Properties
  Formula: C19H18N6O5S3
  Exact mass: 506.0501
  Mol weight: 506.59

Classification
  Prodrugs [br08324.html]

Comment
  Same as: D07639

Cross-references
  CAS: 104145-95-1
  PubChem: 336445184
